methyl-coenzyme M reduction to methane

1 reaction in ModelSEED biochemistry, ordered through shared intermediates.

1. 2-(Methylthio)ethanesulfonate:N-(7-thioheptanoyl)-3-O-phosphothreonine S-(2-sulfoethyl)thiotransferase (rxn03127): Methyl CoM + HTP <=> Methane + CoM-S-S-CoB. EC 2.8.4.1

Classes: Anaerobic Respiration; ; Generation of Precursor Metabolite and Energy

Contained in: superpathway of methanogenesis; Methanogenesis